Category: Epidermolytic palmoplantar keratoderma Vorner type
Organism: Homo sapiens
Source: DisGeNet, disease

Members (3):
KRT1, KRT16, KRT9